MNXR205861: reaction in the MetaNetX namespace

Reaction: Isosorbide 5-Mononitrate 2-Beta-D-Glucuronide [side 1] + H(+) [side 1] + ADP [side 1] + phosphate [side 1] = Isosorbide 5-Mononitrate 2-Beta-D-Glucuronide [side 2] + ATP [side 1] + H2O [side 1]
Mass and charge balanced. Transport between compartments.
Compounds:
- Isosorbide 5-Mononitrate 2-Beta-D-Glucuronide (MNXM1560634; vmhM:isosorbide_5mn_glc), C12H16NO12, charge -1, SMILES O=C([O-])C1O[C@@H](O[C@H]2CO[C@H]3[C@@H]2OC[C@H]3O[N+](=O)[O-])[C@@H](O)[C@@H](O)[C@@H]1O
- H(+) (MNXM1; mnx:PROTON), H, charge 1, SMILES [H+]
- ADP (MNXM40333; chebi:456216), C10H12N5O10P2, charge -3, SMILES NC1=NC=NC2=C1N=CN2[C@@H]1O[C@H](COP(=O)([O-])OP(=O)([O-])[O-])[C@@H](O)[C@H]1O
- phosphate (MNXM9; chebi:43474), HO4P, charge -2, SMILES [H]OP(=O)([O-])[O-]
- ATP (MNXM3; chebi:30616), C10H12N5O13P3, charge -4, SMILES NC1=NC=NC2=C1N=CN2[C@@H]1O[C@H](COP(=O)([O-])OP(=O)([O-])OP(=O)([O-])[O-])[C@@H](O)[C@H]1O
- H2O (WATER; mnx:WATER), H2O, charge 0, SMILES [H]O[H]

The same reaction in each source database:
- VMH ISOSORBIDE_5MN_GLCabc: Water [cytosol] + ATP [cytosol] + Isosorbide 5-Mononitrate 2-Beta-D-Glucuronide [extracellular] => h [cytosol] + ADP [cytosol] + hydrogenphosphate [cytosol] + Isosorbide 5-Mononitrate 2-Beta-D-Glucuronide [cytosol]
